# PPS1, Pps1p (Saccharomyces cerevisiae S288c)

Lipid-related gene in the LIPID MAPS Proteome Database (LMP007069). Gene ID 852579. UniProt P38148.

Synonyms: -
EC Number: 3.1.3.16
Catalytic Activity: [a protein]-serine/threonine phosphate + H(2)O = [a protein]-serine/threonine + phosphate.
Catalytic Activity: Protein tyrosine phosphate + H(2)O = protein tyrosine + phosphate
Catalytic Activity: Protein tyrosine phosphate + H(2)O = protein tyrosine + phosphate. {ECO:0000255 PROSITE-ProRule:PRU10044}.
Function: Protein phosphatase with specificity for serine, threonine, and tyrosine residues; has a role in the DNA synthesis phase of the cell cycle
Function: Protein phosphatase with specificity for serine, threonine, and tyrosine residues; has a role in the DNA synthesis phase of the cell cycle. {ECO:0000269 PubMed:9083070}.
Similarity: Belongs to the protein-tyrosine phosphatase family. Non-receptor class dual specificity subfamily
Similarity: Belongs to the protein-tyrosine phosphatase family. Non-receptor class dual specificity subfamily. {ECO:0000305}.
GO function: protein tyrosine phosphatase activity (IEA); protein tyrosine/serine/threonine phosphatase activity (IDA)
GO process: inactivation of MAPK activity (IDA); nuclear cell cycle DNA replication (IMP); protein dephosphorylation (IDA)
Domains: Dual specificity phosphatase; Dual specificity phosphatase, catalytic domain; Dual specificity phosphatase, subgroup, catalytic domain; Protein-tyrosine phosphatase, active site; Protein-tyrosine phosphatase-like; Protein-tyrosine/Dual specificity phosphatase